Ortholog: glycine betaine/proline transport system substrate-binding protein
KEGG ortholog K02002
Symbol: proX

Pathways:
- ABC transporters (map02010)

Functional classification:
- KEGG Orthology (KO) > Brite Hierarchies > Protein families: signaling and cellular processes > Transporters
- Transporters > ABC transporters, prokaryotic type > Mineral and organic ion transporters > Glycine betaine/proline transporter

Genes in model organisms:
- Escherichia coli K-12 MG1655: proX
- Bacillus subtilis subsp. subtilis 168: opuAC
- Pseudomonas aeruginosa PAO1: PA0030, PA3236, PA5096, PA5103, PA5378, PA5388

Cross-references:
- COG: COG2113
- TC: 3.A.1.12

References:
- Kempf B and Bremer E. OpuA, an osmotically regulated binding protein-dependent transport system for the osmoprotectant glycine betaine in Bacillus subtilis. J Biol Chem 270:16701-13 (1995) PMID:7622480
- Stirling DA et al. Molecular characterization of the proU loci of Salmonella typhimurium and Escherichia coli encoding osmoregulated glycine betaine transport systems. Mol Microbiol 3:1025-38 (1989) PMID:2691838
- Gowrishankar J. Nucleotide sequence of the osmoregulatory proU operon of Escherichia coli. J Bacteriol 171:1923-31 (1989) PMID:2649479
- Ko R and Smith LT. Identification of an ATP-driven, osmoregulated glycine betaine transport system in Listeria monocytogenes. Appl Environ Microbiol 65:4040-8 (1999) doi:10.1128/AEM.65.9.4040-4048.1999
